Pathway: 7,8-dihydroneopterin triphosphate biosynthesis
Organism: Haemophilus influenzae (strain PittGG)

Class: Cofactor biosynthesis

Sub-pathway: 7,8-dihydroneopterin triphosphate from GTP
Step 1 of 1: GTP cyclohydrolase 1, gene folE (CGSHiGG_01120), UniProt A5UEW4, EC 3.5.4.16
  GTP + H2O = 7,8-dihydroneopterin 3'-triphosphate + formate + H(+) [RHEA:17473]
  Evidence for the pathway: by sequence model
